Pathway figure: Pathway analysis infers molecular pathway of relapse
Paper: Relapse pathway of glioblastoma revealed by single-cell molecular analysis. Xuelian Chen, et al. Carcinogenesis. 2018 Jul;39(7):931-936. PMC6248540, F2
Text mining of the figure suggests these Homo sapiens genes: CD44, CTNNAL1, ASAP1, RHO, TG

Caption: Pathway analysis infers molecular pathway of relapse. Pathway analysis with QIAGEN Ingenuity Pathway Analysis software indicates that the three identified mutations, CTNNAL1 (1579 C>G), ASAP1 (2182T>C) and CD 44 (1436T>C), are members of the Rho/Gef signal pathway for cell proliferation, which leads to tumor relapse. Expression levels of related proliferation genes are presented with fold changes (relapse/primary). Striped circles: mutated genes; Grayscale circles: downstream members of the Rho/Gef signaling pathway with various degrees of upregulation (darker colour indicates higher expression).
